Regulon: PDR1 regulon
Organism: Saccharomyces cerevisiae S288c
Source: YEASTRACT+ (part 6 of 6)
Targets: 6108 genes: 541 with DNA binding evidence, 6076 with expression evidence, 509 with both
Sign: positive means that the factor raises the gene's expression
Systematic name: YGL013C
Product: drug-responsive transcription factor PDR1

LHS1, TOA2, TFA1, GCN3, BCH2, MET1, MRPL20, TVP38, RPL40B, FPS1, PAU17, COX19, SOF1, THI73, IRC25, SDO1, YLR041W, RPL10, BOS1, ARP6, LCL2, YLR112W, AVL9, YPS1, YLR125W,
SLX4, SLS1, RPL37A, PEX13, CDC123, CDD1, RED1, MCM5, EST2, CWC24, RPL38, MID2, SGD1, VRP1, YLR338W, RPL26A, RPS22B, MDM30, SEC61, IKI3, SFP1, SEI1, UTP21, BER1, RPN13,
TUS1, ATG23, MRPL4, RPL6B, LEU3, YLR462W, NAB6, VAN1, TAF8, PML39, CUE4, VPS9, COG8, RPS1B, PIF1, IMD4, SPC2, PRP39, NSE5, UNG1, YMR013W-A, YET2, YMR046W-A, CSM3, SOV1,
PDS5, VPS20, CTF18, ADH3, YMR084W, YMR085W, YMR086C-A, YKU80, MYO5, RPL15B, DPI35, ERG29, TAF9, SCW10, YNL303W, RPL18B, MRX6, MID1, POP3, CAF120, MPA43, IES2, VID27, YNL205C, SPS18,
PBR1, RPS3, YNL162W-A, SRV2, YNR021W, BUD17, ZNG1, YNR048W, BRE5, YNR064C, CSS3, FRE7, BSC6, RPL25, YOL107W, WRS1, RFC4, NBA1, HST1, RTG1, RIB2, YOL057W, PEX15, YOL013W-A, SIN3,
RRP6, TIR4, BUB3, RPL3, RTS2, LPX1, VPS21, TMA46, VPS17, RUP1, SFL1, SMP3, PET123, ALE1, RPB10, SAS5, RFC1, MGE1, SSP2, SEC63, TRE2, HRK1, UAF30, YOR300W, SNU66,
DGK1, YOR318C, PMT3, MYO2, VMA4, ALA1, TEA1, HAP5, VTS1, PRT1, FRE3, ERR2, PBI1, MDL2, YAR1, NSL1, SRP72, HRR25, DDC1, MEX67, PRP46, RPL33A, PEX25, SSE1, RGL1,
NOP4, CHL1, YPR012W, ERV2, TFB4, BRR1, ARO7, GRS2, ASA1, SUA7, RPC40, MRI1, CTF4, BET2, SMX3, GDH3, ERV46, CYC3, POP5, DRS2, ATS1, SPO7, EFB1, MST28, FLO1,
YBL113C, YBL112C, RPL32, MAP2, YBL083C, ILS1, RPS8A, YBL070C, SKT5, YBL055C, SHE1, MCM2, RFT1, SLA1, LDB7, MUM2, SPT7, JEM1, ECM19, YKR104W, SDC25, YDR034C-D, YDR210C-C, YDR210W-A, IMP21,
YEL076C-A, TAR1, YNL054W-A, YOR192C-A, YDR210W-B, YFL002W-B

Microarray analysis - wt vs TF mutant (indirect evidence; Salin 2008, PMID 18627600). Strain BY4742. Condition: YPD. Genes negatively regulated (368):
YMC2, TEF2, GRS1, TFC1, RIB7, YSY6, TAF5, SLX1, YBR259W, PAF1, MAL31, VAC17, LRE1, RRP7, RNQ1, SGF29, DFP3, YCR013C, CTO1, PET18, IMG2, TUP1, FIG2, OCA4, YDL240C-A,
RPL41B, UBP1, YDL114W-A, SLM3, CDC7, NHP10, TPI1, SEC7, NGG1, SAS4, RVB1, UME6, MFB1, ADK1, HEM1, CHL4, DON1, TLD1, ZIP1, SSD1, SRB7, SSF2, RAD34, IRC3, FCF1,
SPC110, TFC6, DXO1, RPP2B, ATO3, UTP5, TRS120, SYF1, HEH2, TFB3, SDC1, PAC11, SLD5, GNP1, SMT3, YEL074W, VMA8, GIM4, PMI40, YND1, HEM14, MIG3, RPS24A, MRX1, UTP7,
FLO8, LSM4, TMN3, SAK1, COM2, PMD1, UBP5, SPT15, UBP3, RPH1, FAU1, AAD6, MIL1, CAK1, SMC1, BLM10, GCN20, IOC3, CNN1, RTF1, TAD1, KIP3, VAM7, SPT16, SUA5,
CDC43, ROG1, MRF1, CDC20, SLD3, TAF6, ARC1, DBP3, MPS2, DUO1, RAD6, PIB2, KAP122, EFM5, SWC4, RSC1, UPF3, GTF1, RPS23A, ASN2, YGR153W, MTR3, YGR160W, TRS65, SKI6,
ADE3, MRPL9, PEX21, SDA1, CPD1, FOL2, RTT102, CAB4, EFM1, RPL8A, GPA1, THR1, VMA10, NCP1, CUP1-2, MED6, RRP4, CDC12, SET1, YHR131C, YCK1, OYE2, EGD2, TPM2, FLX1,
FKH1, RHO3, POR2, HOS4, RPL34B, MET30, PIG2, NOT3, CKA1, TIM44, SNL1, PAN1, SQT1, SFH5, YRA2, FAS1, RPL17A, ELF1, PGM1, FBA1, ANR2, MAK11, MFI2, OSH6, BCH2,
SPC34, PTR2, RPL40B, COX19, SOF1, THI73, IRC25, SDO1, RPL10, AVL9, PDC5, SLX4, YLR159W, RPL37A, CDC123, MAP1, ERF2, NDL1, RED1, MCM5, SMD2, DBP9, YSH1, UBC12, NKP2,
CWC24, SGD1, VRP1, RPL26A, SEC61, CSR1, IKI3, UTP21, BER1, YLR419W, RPN13, TUS1, ATG23, MRPL4, RPL6B, LEU3, YLR462W, YML119W, NAB6, TAF8, VPS9, COG8, RPS1B, PIF1, IMD4,
PRP39, YML034C-A, YML6, NSE5, UNG1, PDS5, CTF18, YMR084W, YMR085W, YKU80, MYO5, RPL15B, FIG4, DAL82, STB1, YNL303W, PCL1, POP3, CAF120, PDR17, ADE12, SPS18, PBR1, YNL179C, YNL162W-A,
SRV2, SWM2, BUD17, ZNG1, BRE5, BIO4, YNR071C, MED7, RPL25, MDY2, WRS1, RFC4, ADH1, AVO1, HST1, RTG1, RIB2, APM4, PEX15, RPS15, COQ10, SIN3, RRP6, TIR4, BUB3,
CRS5, RPL3, CDC21, RTS2, VPS21, PTC5, TMA46, CMR2, RPO31, RIO1, VPS17, SFL1, LIP5, DED1, RPB10, RFC1, MGE1, ESA1, NAT5, UAF30, YOR300W, MYO2, VMA4, ALA1, TEA1,
HAP5, VTS1, PRT1, ATF1, FRE3, MDL2, APM1, NSL1, SRP72, HRR25, POS5, ODC1, RDS2, BEM3, SSE1, FMP30, MOT1, VPS28, NOP4, MET31, YPL025C, SRO7, TIF5, BRR1, ARO7,
GRS2, ASA1, SUA7, RPC40, MRD1, MRI1, AXL1, YPR127W, CTF4, MMS1, GDH3, CDC24, CYC3, POP5, ATS1, EFB1, FLO1, YBL113C, YBL112C, MAP2, YBL083C, ILS1, RPS8A, SKT5, CMC2,
YBL055C, SHE1, MCM2, LDB7, HMT1, MUM2, TRM7, YDR210C-C, YDR210W-A, IMP21, YEL076C-A, TAR1, YNL054W-A, YOR192C-A, YPR158W-A, YDR210W-B, YDR261W-B, YFL002W-B

Microarray analysis - wt vs TF mutant (indirect evidence; Salin 2008, PMID 18627600). Strain BY4742. Condition: YPD+1mM selenite 60 min. Genes negatively regulated (253):
TEF2, GRS1, TOS1, YSY6, RRT2, ARO4, MRPL27, RRP7, YCR013C, SED4, FIG2, OST4, BRE4, DTD1, SEC31, ATG9, CCT4, RPL41B, UBP1, SUB2, SLM3, YDL012C, TRP1, ENA5, YDR048C,
TPI1, SSS1, STE5, TMN2, ARO1, ENT5, CPR1, NGG1, ADK1, EXG2, DON1, SPC110, RPP2B, ATO3, STE14, SIP1, YHP1, SDC1, SEC20, RPL37B, SMT3, GRH1, YEL074W, VMA8, SNU13,
TIM9, PMI40, YND1, SAH1, RPS24A, UTP7, SAK1, COX15, UBP5, SPT15, UBP3, YFL065C, AAD6, OSW7, HXK2, SPT16, CDC43, SEC27, CDC20, TAF6, DBP3, MNP1, RAD6, VMA7, RSC1,
RPS23A, ASN2, CYS4, CRH1, RPS0A, PET54, PHB2, YHB1, YHL042W, EFM1, RPL8A, RPS20, THR1, VMA10, NCP1, CUP1-2, YHR078W, NSG1, DSE2, OYE2, EGD2, SUC2, TPM2, RHO3, NUP159,
POR2, RPL34B, NOT3, EMC5, YIL014C-A, SQT1, KRE9, CIS3, SFH5, TRK1, RPE1, GZF3, MDE1, CYC1, HOM6, SAC1, FAS1, RPL17A, ELF1, PGM1, YKL106C-A, LHS1, FBA1, TOA2, ARC19,
GCN3, GMH1, MET1, TVP38, PTR2, RPL40B, ORC3, THI73, IRC25, RPL10, AVL9, RPL37A, MAP1, CDD1, PIG1, SMD2, DBP9, RPL38, MID2, RPL26A, RPS22B, MDM30, SEC61, SFP1, RPL6B,
YLR462W, NAB6, VAN1, CUE4, VPS9, RPS1B, IMD4, NSE5, PLB1, VPS20, CTF18, ADH3, RPL15B, SSO2, ROT1, DFG5, ZRC1, RSN1, SCW10, FIG4, RPL18B, VID27, RPS3, YNL146W, KRE33,
RHO2, MKT1, TOM7, YDJ1, CRZ1, YNR021W, PET494, FRE7, BSC6, RPL25, MDY2, YPQ1, RTG1, RIB2, APM4, RPS15, GAS5, BUB3, SGO1, VPS21, TMA46, VPS17, RUP1, SMP3, PET123,
GLN4, ALE1, SER1, DED1, ESA1, NAT5, SEC63, GCD1, HRK1, YOR318C, PMT3, MYO2, UBC11, VTS1, PRT1, FRE3, FEX2, SRP72, HRR25, RPL33A, SSE1, TIF6, NHP6A, SUA7, MMS1,
ERV46, EFB1, YBL112C, RPL32, SCS22, MAP2, ILS1, RPS8A, PIN4, RFT1, LDB7, CPP1, DLS1, MRPL8, IKS1, YDR034C-D, YDR098C-B, YDR210C-C, YDR210W-A, IMP21, TAR1, YNL054W-A, YOR192C-A, YPR158W-A, YDR210W-B,
YDR261W-B, YFL002W-B, YNL054W-B

Microarray analysis - wt vs TF mutant (indirect evidence; Salin 2008, PMID 18627600). Strain BY4742. Condition: YPD+1mM selenite 40 min. Genes positively regulated (323):
MUD1, CBP6, IFA38, SSE2, EHT1, YBR259W, MRPL27, APE3, MAL31, COS2, CHA1, LRE1, YCL041C, AGP1, DFP3, CTO1, PET18, RIM1, HCM1, OCA4, OST4, ERP3, TRP1, TPI1, STE5,
CPR1, SEC5, STB3, SDH4, UPS3, YDR187C, CBS2, MFB1, CRF1, ADK1, YDR249C, CHL4, MTH1, SSD1, PIB1, YFT2, DXO1, STE14, YDR415C, SYF1, YHP1, UGO1, SLD5, SEC20, RPL37B,
GMC1, HPA3, SDD1, HYP2, VMA3, YEL023C, YND1, HEM14, GAL83, GPP2, YER066C-A, MET6, SWI4, YER134C, COX15, SPI1, RPH1, PDA1, FAU1, YER187W, AAD6, BLM10, YFH7, GCN20, HXK2,
BRR6, VAM7, COX13, TOS3, MRF1, SOH1, SNF4, SLD3, TAF6, GUP1, MPS2, MNP1, KAP122, VMA7, RME1, LST7, SMD1, GTF1, TPO2, CYS4, ERG1, YPP1, RPS0A, MRPL9, PET54,
KEL2, PFK1, CPD1, MAL13, RPL8A, RPS20, YAP3, LAG1, QCR10, YHR022C, RRF1, COX6, FYV4, YHR078W, YHR131C, NSG1, DSE2, MRPL6, YAP1801, KOG1, SUC2, FLX1, MET18, POR2, SLM1,
YIL089W, CAB2, YIL058W, DFG10, YKE4, DOT5, YIR044C, KRE9, CYR1, YRA2, FAS1, MRP49, SDH3, PGM1, YKL106C-A, CWP2, FBA1, TOA2, ANR2, VPS1, OSH6, GMH1, SPC34, RHO4, TVP38,
PAU17, COX19, ORC3, COX12, EMA19, XYL2, RPL10, ARP6, YLR112W, YPS1, YLR123C, YLR125W, PEP3, YLR159W, TAG1, RFX1, LIP2, ARV1, ERF2, NDL1, PIG1, CTS1, GUF1, COQ11, UBC12,
NKP2, YLR326W, FKS1, NMD4, RPS22B, MDM30, VID22, COX8, SFP1, SEI1, BER1, TUS1, YLR456W, PHO84, PML39, RAD10, GIM5, AIM33, ATP18, AIM32, SRC1, USA1, YML6, UNG1, TRM12,
PLB1, YMR013W-A, MRPL3, MSN2, YET2, AEP1, ADH3, YMR084W, YMR085W, DPI35, FCP1, COS1, FIG4, DAL82, RPL18B, MID1, PDR17, MPA43, YNL234W, MKT1, SWM2, NRM1, ARC35, PET494, YNR064C,
YNR071C, CSS3, RIB4, YOL107W, RFC4, HAL9, THP1, APM4, PEX15, GAS5, MIM1, COQ10, PFA4, CRS5, SHE4, YOR062C, SGO1, PTC5, ECM3, CMR2, CRC1, VAM3, RIO1, CAT5, GET4,
MPC54, SYC1, DCI1, SER1, MCP1, ESA1, DGA1, NAT5, VPH1, DGK1, YOR318C, HSH49, PYK2, ATF1, FEX2, PBI1, FUM1, GRE1, DDC1, POS5, RTC6, MEX67, REV3, RPL33A, RDS2,
HOS3, BEM3, PEX25, DPC25, MSD1, FMP30, MOT1, ATP4, BTS1, VPS28, YPL025C, VTC3, SNF8, TIF6, MSF1, TFB4, YPR071W, NVJ2, CLB5, THI22, AXL1, YPR127W, TPO3, BET2, SMX3,
PZF1, GEM1, YAL037W, EFB1, SWD1, ADE1, CDC15, MST28, FLO1, ATP1, RPL32, SCS22, AVT5, RPS8A, CMC2, PIN4, PDR3, CPP1, UBP14, TRM7, TDH1, ECM19, HXT12

Microarray analysis - wt vs TF mutant (indirect evidence; Salin 2008, PMID 18627600). Strain BY4742. Condition: YPD+1mM selenite 80 min. Genes positively regulated (382):
MUD1, CBP6, SSE2, EHT1, RRT2, YBR259W, MRPL27, APE3, MAL31, COS2, LRE1, YCL046W, YCL041C, RRP7, RNQ1, AGP1, YCR013C, CTO1, PET18, IMG1, HCM1, FIG2, OST4, BRE4, YDL114W-A,
PEX19, ERP3, NHP10, TPI1, SAC6, ENT5, CPR1, SEC5, STB3, SEC7, SDH4, UPS3, CBS2, MFB1, CRF1, HEM1, YDR249C, CHL4, TLD1, MTH1, SSD1, PIB1, YFT2, DXO1, ATO3,
YDR415C, HEH2, UGO1, SLD5, PKH1, GMC1, GNP1, SPS1, YEL074W, HPA3, HYP2, VMA3, SNU13, PMI40, HEM14, GAL83, SAH1, GPP2, YER066C-A, MRX1, MET6, SWI4, PMD1, YER134C, COX15,
SPI1, RPH1, PDA1, CAK1, BLM10, YFH7, GCN20, RRT5, BRR6, COX13, TOS3, ROG1, SOH1, SNF4, SLD3, TAF6, MPS2, AGA2, KAP122, VMA7, RME1, LST7, SMD1, GTF1, ASN2,
PEX4, TPO2, MTR3, TRS65, ERG1, YPP1, MRPL9, KEL2, PFK1, SDA1, CPD1, MAL13, YAP3, LAG1, QCR10, YHR022C, VMA16, RRF1, VMA10, COX6, YHR078W, LSM12, YCK1, DSE2, MRPL6,
YHR180W, KOG1, EGD2, YHR210C, SUC2, AXL2, TPM2, TMA108, FLX1, CSM2, FKH1, MET18, HOS4, SLM1, YIL089W, CAB2, DFG10, GVP36, YKE4, YIL014C-A, DOT5, YIR044C, KRE9, TES1, HOM6,
OXP1, YRA2, SAC1, FAS1, MRP49, YKL162C-A, YKL162C, SDH3, RCI50, MYO3, PGM1, CWP2, CUE2, FBA1, ANR2, MFI2, VPS1, OSH6, RSC4, GMH1, SPC34, RHO4, PRP16, PTR2, YBT1,
SDH2, ORC3, YLR030W, COX12, EMA19, XYL2, CSF1, YLR123C, PDC5, PEP3, YLR159W, YLR171W, TAG1, RFX1, QRI5, PNP1, BUR2, LIP2, ARV1, MAP1, ERF2, NDL1, PIG1, SMD2, DBP9,
CTS1, GUF1, COQ11, UBC12, NKP2, MMS22, YLR326W, FKS1, NMD4, VID22, CSR1, COX8, YLR419W, SPP382, DIF1, RIF2, FMP27, YLR456W, NBP1, PHO84, YML119W, RAD10, GIM5, AIM33, ATP18,
YML057C-A, AIM32, YML034C-A, SRC1, USA1, YML6, OST6, MRPL39, TRM12, PLB1, MRPL3, MSN2, BUB2, AEP1, AVO2, SHH3, RGM1, COS1, DDI2, FIG4, DAL82, STB1, PCL1, CUS2, SEC2,
PDR17, KEX2, YNL234W, CNM67, ADE12, MRX7, MKT1, SWM2, NRM1, ARC35, MRX15, PET494, BIO4, YNR071C, RIB4, YOL131W, MDY2, SHR5, YPQ1, HAL9, ADH1, YOL085C, AVO1, MDM20, YOL075C,
THP1, APM4, YOL050C, RPS15, GAS5, MIM1, COQ10, PFA4, RTS1, CRS5, HMS1, SHE4, RSB1, YOR062C, SGO1, CDC21, PTC5, ECM3, CMR2, CRC1, YOR102W, VAM3, RPO31, RIO1, CAT5,
GET4, MPC54, SYC1, DCI1, SER1, LIP5, DED1, MCP1, ESA1, DGA1, NAT5, GCD1, VPH1, HSH49, UBC11, YOR343C, PYK2, ATF1, FEX2, ACM1, FUM1, APM1, THI21, GRE1, IPL1,
POS5, RTC6, NIP100, MRPL40, REV3, ODC1, RDS2, HOS3, BEM3, DPC25, MSD1, FMP30, MOT1, ATP4, BTS1, VPS28, ELC1, MET31, SKS1, YPL025C, VTC3, TIF6, SRO7, TIF5, MSF1,
NHP6A, YMC1, YPR071W, NVJ2, MRD1, CLB5, THI22, AXL1, YPR127W, YPR148C, TPO3, MMS1, PZF1, GEM1, CDC24, YAL037W, SWD1, ADE1, CDC15, ATP1, SCS22, AVT5, CMC2, PIN4, PDR3,
CPP1, HMT1, UBP14, TRM7, TDH1, HXT12, YDR261W-B

Microarray analysis - wt vs TF mutant (indirect evidence; Salin 2008, PMID 18627600). Strain BY4742. Condition: YPD+1mM selenite 60 min. Genes positively regulated (140):
TFC1, SSE2, APE3, COS2, CHA1, RIM1, HCM1, TUP1, YDL114W-A, SAC6, SDH4, MTH1, SSD1, TRS120, UGO1, GNP1, HYP2, VMA3, GAL83, GPP2, MET6, FTR1, SPI1, RPH1, PDA1,
HFM1, BRR6, COX13, TOS3, NUP49, ARC1, GUP1, SMD1, TPO2, CHO2, ADE3, PFK1, FOL2, LAG1, GPA1, VMA16, COX6, FYV4, YCK1, MRPL6, YAP1801, AXL2, TMA108, GVP36, DOT5,
PAN1, YIR044C, ELO1, QCR8, RSM26, DAN4, COS9, SDH3, CWP2, ANR2, MFI2, PRP40, BYE1, VPS1, YBT1, COX12, LCL2, YPS1, PDC5, YLR159W, QRI5, RED1, MCM5, CTS1, GUF1,
COQ11, VRP1, FKS1, NMD4, VID22, RPN13, FMP27, PHO84, ATP18, SPC2, OST6, MRPL39, MSN2, AEP1, MYO5, DPI35, ALD3, GSR1, COS1, KEX2, YNL234W, ADE12, YCK2, SRV2, PET8,
ARC35, BRE5, RIB4, YOL107W, HAL9, ADH1, HST1, YOL057W, RTS1, CRS5, SHE4, RPL3, CDC21, RTS2, LPX1, PTC5, RPO31, RIO1, DCI1, MGE1, DGA1, VPH1, YOR300W, VMA4, HAP5,
APM1, POS5, RTC6, ATP4, ERV2, TIF5, NVJ2, TPO3, CDC24, MST28, YBL113C, ATP1, SLA1, BNA3, TDH1

Microarray analysis - WT vs TF Deletion (indirect evidence; Reimand 2010, PMID 20385592). Strain BY4741; S288C; R1158. Condition: Standard YPD conditions Dataset ewxtracted from The Longhorn Array Database (LAD). Transcription factor gene deletion. Genes positively regulated (122):
FES1, TDP1, HIS4, SGF29, YCR050C, MSH3, CDC50, OCA4, LRG1, WHI4, BSC1, SNQ2, PSF1, ENA2, UPC2, UTP4, YCG1, SIT1, TPA1, UBC6, YFL068W, SMC2, ROK1, SUT1, AIM14,
CEG1, MRH4, PDR1, YGR035C, TAM41, YGR067C, MDR1, YPP1, SER2, FOL2, UPA1, ARN2, HXT5, YHR131C, YCK1, MTC6, SPO16, SMU2, YAP5, ACO2, SFC1, AAD10, LOS1, OAC1, OSI1,
SIS2, DRS1, FRE8, FRS1, GAL2, SRL2, ICT1, TIS11, DPH6, ACF2, CBF5, NOP56, FRE1, ECM22, YSH1, PSY3, AFG2, SPP382, RPM2, TDA9, HMG1, FPR3, TAF4, MSN2, AEP1,
HSC82, FCP1, NIP1, FET4, PDR16, DUG3, KRE33, MET4, TCB2, MKT1, YDJ1, COG5, HEF3, LYS9, POP2, HOL1, FRE4, PUL4, ENB1, YOL134C, SDD3, WRS1, GPM3, WHI2, MCH5,
NOP58, YOR342C, MRS6, NDD1, ATF1, HSP82, CAR1, SSE1, SYH1, GCR1, UBP16, MUK1, SWI1, PDH1, TIF5, KRE6, YBL077W, YBL044W, YBL012C, LYS21, YOR343W-B, YLR410W-B

Microarray analysis - WT vs TF Deletion (indirect evidence; Reimand 2010, PMID 20385592). Strain BY4741; S288C; R1158. Condition: Standard YPD conditions Dataset ewxtracted from The Longhorn Array Database (LAD). Transcription factor gene deletion. Genes negatively regulated (178):
ICS2, UMP1, YBR287W, PHO89, YCR022C, RPS14A, SNT1, EMA35, SOR2, HBT1, NUS1, RPL35A, UFD2, INH1, UGX2, ENT1, MSH5, ARF2, SRF1, CDC53, CDC48, HEM25, DUN1, YDL094C, RPS11A,
YDR029W, MIX14, RAD55, ARX1, YDR133C, CBS2, YDR199W, CRF1, PRP42, YDR248C, YAP6, MSW1, DPP1, IAT4, YDR415C, CAD1, DOT1, ADA2, PFA5, PHO8, EUG1, POL5, YEL023C, NPP2, YEL014C,
GCN4, YEA6, MNN1, PAC2, TMA20, CHO1, YER121W, LCP5, YER134C, PEA2, UBP3, FMP10, BRR6, OST5, DSD1, YGL140C, MNP1, GSC2, YGR051C, ERG25, CLB1, COS6, YSC84, SPL2, VTH1,
POT1, HYR1, YIR043C, YJL211C, RCY1, YJL202C, RPS14B, KRE9, MET3, PEX39, POL32, RAD7, COS9, SDS22, CWP2, RQT4, YKR047W, BET3, PAU17, PML1, ASP3-4, HMX1, DCS1, BDF1, ITT1,
RCH1, IMP2, GCV2, HOR7, YMR253C, YMR265C, SCS7, YMR304C-A, YNL208W, YNL198C, MRPL19, PSD1, YNL134C, INP52, PUL3, NBA1, NUP1, CRC1, LEU9, YOR111W, CEX1, GCY1, PFY1, ADE2, ORT1,
YOR131C, VPS17, RUP1, SFL1, LSC1, ATG40, PDR5, SLP1, ISN1, NFI1, MTR10, GSP2, YOR186W, MSB1, YOR248W, PEP4, EEB1, PRE2, MSS18, YPR148C, GPH1, ORC4, NUT2, BSP1, VPS4,
AOS1, SMX3, DPM1, GDB1, RPO26, MLC2, RPC82, YPR197C, SGE1, ARR1, YPR202W, YPR203W, GCV3, SEA4, MRX3, ROX3, PTH2, YBL053W, SAS3, HAP3, GRX7, PRP6, DPB11, ARG3, PRY1,
BNA3, BIT61, YPR137C-B

Microarray analysis - WT vs TF Deletion (indirect evidence; Khakhina 2015, PMID 25724885). Strain MRY290. Condition: Cells were grown in YPD medium (1% yeast extract, 2% peptone, 2% glucose). Genes negatively regulated (1018):
PAU8, YAL064W-B, YAL064W, TIM12, PHO3, YBR099C, SIF2, VID24, LYS2, CBP6, GRS1, MRPL36, AGP2, BMT2, MRPS9, RTC2, APD1, ICS2, IFA38, EHT1, FZO1, MBA1, RIM2, MSI1, KTR3,
DUR12, PYC2, YBR220C, PDB1, OM14, VHC1, VVS1, RRT2, MRPS5, MIC12, SHM1, TSC10, MRPL37, MRPL27, SSH1, AGP1, YCL021W-A, LEU2, NFS1, ILV6, RER1, MRPL32, YCP4, CIT2, ADP1,
PGK1, YCR013C, SRD1, SLM5, YCR025C, FEN2, SNT1, ELO2, PER1, IMG1, ARE1, SED4, ATG15, IMG2, TUP1, YCR102C, COS7, AIM6, OST4, WHI4, FMP45, TIM22, GDH2, MRPL11, GGC1,
INH1, DLD2, UGA3, CLB3, RPO21, MDH3, COX9, IDP1, PSA1, KNH1, STP4, SIT4, NPC2, MRP10, MTF2, NAT1, OSH2, TSC13, ATP16, GCV1, PST2, YDR034C-A, EHD3, RSM10, HEM12,
TPI1, UBC5, YDR061W, SED1, UBC13, MRX14, MRPL1, ARO1, MRX16, YDR133C, KGD2, RSM24, SDH4, SAS4, CDC1, CBS2, COQ4, AHA1, YDR215C, ADR1, YDR222W, COX20, MRPL7, HSP78, SWM1,
MSW1, YDR269C, YDR274C, GCN2, DPP1, MHR1, ATP5, PFU1, OMS1, MRPL35, MRPS28, HXT7, HXT6, YDR344C, MRP1, TRP4, BCS1, ATP17, ARO10, ATO3, PDR15, ADE8, CYM1, YDR431W, NPL3,
SSN2, YDR445C, MRPL28, YDR474C, JIP4, RIB3, YDR491C, IZH1, MZM1, RSM28, SEC20, SAM2, SDH7, EMI2, FPR2, SNA2, QCR7, APA2, HSP31, YDR543C, YEL074W, YEL067C, HPA3, AFG1, RML2,
PAU2, UTR4, HYP2, VMA3, YEL025C, RIP1, TIM9, GTT3, GCN4, YEL008W, YEA6, WBP1, MNN1, PMI40, FMP52, AFG3, ISC1, GPA2, CHO1, GAL83, YPT31, KRE29, RSM18, FCY2, HMF1,
PET117, CEM1, GPP2, VHR2, ARG56, RNR1, ALD5, ICP55, SER3, AIM10, DOT6, PTC2, RAD51, SHC1, SSA4, GLE2, SPR6, AVT6, COX15, FTR1, LSM5, YER152C, YER158C, ADK2, GRX4,
PDA1, FMP10, TOG1, YER186C, YFL068W, YFL067W, YFL063W, AQY3, ZNF1, FET5, RPO41, MOB2, GAT1, LPD1, HSP12, AUA1, YFR018C, CSS2, RPL2A, QCR6, KEG1, KGD4, RET2, HXK1, PAU11,
ADH4, ZRT1, MTO1, YGL235W, OST5, SIP2, YGL193C, COX4, TPN1, YGL176C, NUP49, SUT1, RCK1, MRF1, RSM23, SCS3, YGL114W, RMD9, NBP35, MPC1, YGL069C, MNP1, MRH4, GEP7, HEM2,
OCH1, MIG1, GET1, CKB1, LEU1, PMA1, NMA2, MSB2, EAT1, DPC29, IMO32, GSC2, FMP48, MUP1, ERG25, ADE6, COX18, VHT1, YGR067C, MRPL25, TOM20, MRP13, RRP46, PCP1, CLB1,
SHY1, VSB1, PHB1, TPO2, NAT2, CCM1, MRPS35, MSM1, YGR182C, QCR9, PDX1, SNG1, RSM27, MRPL9, DIE2, BNS1, LSC2, MGA1, RIE1, MTM1, YGR259C, TNA1, BUD32, SCW4, BGL2,
ERV29, BIO2, PAU12, RPL8A, OCA5, WSC4, YHL026C, RIM4, DUR3, YLF2, SHU1, MRP4, QCR10, TIM10, ERG11, TDA3, ARG4, DED81, MAS2, ERC1, YHR033W, RRF1, MSC7, YHK8, FSH1,
YHR049C-A, SMF2, COX6, FYV4, GIC1, RPP1, PCL5, QNS1, PTC7, YHR078W, NAM8, MSR1, HXT4, HXT1, HXT5, GRE3, GGA2, CTM1, APE4, COX23, EPT1, ECM14, NSG1, ARO9, SPS100,
DSE2, MRPL6, MTC6, MPC2, MTG2, FMO1, MDM31, AIM18, MNL1, BAT1, YHR210C, FLO5, YHR213W, PHO12, YHR217C, YIL175W, VTH1, NIT1, COA1, GUT2, YIL141W, FLX1, KGD1, SIM1, POG1,
RPI1, FMC1, RSM25, AIM19, RCI37, MAM33, MMF1, PCL7, SYG1, MET30, BCY1, YKE4, TIM44, RPL2B, YIL014C-A, PDR11, YIA6, MRS1, DAL1, LYS1, NRE1, IRC24, HYR1, YJL215C, HXT8,
OPT1, YJL211C, PEX2, NUC1, NCE101, PHO90, ATG36, ATP12, ATG27, YJL175W, SNA3, TIM17, MDV1, PRM10, YJL107C, PAM16, PHS1, MRPL49, YJL012C-A, VTC4, YJL009W, GPI14, YJR015W, ILV3, YJR018W,
TES1, MDE1, RAV1, PET191, HUL4, SSC1, CYC1, OPI3, MIR1, AIM24, YJR087W, RSM26, SOD1, RSM7, YJR115W, ATP2, IBA57, RSF2, YJR128W, TIM8, PMT4, HMS2, YJR162C, YKL225W, PAU16,
JEN1, URA1, EMC3, MIA40, MST1, ACP1, DPH2, FAS1, MRPL38, MRP49, MCR1, SDH1, AVT3, SDH3, MRPL31, CMC1, OAC1, HAP4, AAT1, APE1, YPF1, CWP2, CWP1, MBR1, CYT2,
SRX1, MDH1, YKL069W, MSN4, MDM35, DCW1, RGT1, UGP1, YKL030W, MAE1, ATP7, MRP17, MRPL13, PRY2, MIC60, GCN3, CAF4, KAE1, UTH1, DYN1, PAM17, CCP1, GPT2, YKR075C, MRPL20,
FLO10, YLL065W, MMP1, GTT2, YLL059C, YCT1, YLL053C, AQY2, SDH2, VPS13, UBI4, ISA1, SSA2, POM33, YLL020C, KNS1, DPS1, EMC6, COX17, MMM1, PAM18, PSR2, IZH3, AAT2, COX12,
YLR046C, EMA19, SHM2, FRS1, MEF1, FMP25, EMP70, CSF1, ALT1, XDJ1, GEP5, SUL2, CHA4, LCL2, YLR108C, YLR112W, HOG1, ZRT2, CKI1, SLS1, RRN5, SPE4, YLR162W, MAS1, UPS2,
MMR1, UPS1, MSS51, QRI5, HRD3, TOP3, THI7, LIP2, CDD1, ERF2, CQD2, HSP60, PDR8, BOP2, SEC22, YLR278C, YLR279W, CTS1, GUF1, YLR294C, ATP14, YLR297W, EXG1, HRI1, ACO1,
STT4, MRPL15, YLR317W, YLR326W, TMA10, FKS1, DIC1, YLR349W, ORM2, ILV5, ATG33, NAM2, CCW14, ATP10, COX8, PUN1, YLR416C, URA4, TDA5, CAR2, MRPL4, YLR444C, PDP3, GAB1, YLR460C,
YLR463C, YLR465C, COX14, MSC1, NDI1, COQ5, YML099W-A, RPM2, YML089C, TUB1, ATP18, CPR3, WAR1, DAK1, SML1, SUR7, AIM32, CAT2, YML6, APT1, OST6, MRPL39, MIN4, MIX17, PLB1,
HXT2, MRPL3, MSN2, YMR046W-A, STV1, BUB2, AAC1, YMR057C, FET3, ARG7, RIM9, NAT4, NAM7, ISF1, ADH3, SNO1, SNZ1, ILV2, ADE17, GID8, GAT2, NDE1, LDO16, YMR153C-A, AIM36,
MRPS8, HLJ1, MME1, YMR172C-A, DDR48, YMR173W-A, SIP18, MRPS17, GCV2, MRPL24, ICY1, CLN1, TOM40, GAS3, FSH2, MRPL44, MTF1, YHM2, ZRC1, COA6, HOR7, COX7, RSN1, PPA2, SCS7,
RCE1, AEP2, HER2, PRC1, SCW10, GAS1, UPA2, ADH6, FET4, YMR320W, YMR321C, ERR3, YNL337W, DDI2, LEM3, VNX1, ATP11, MCK1, MRPS18, TOS6, CLA4, MRPL10, YNL276C, ALP1, BSC4,
LYP1, YIF1, MRPL17, CSL4, VID27, YNL203C, SPS19, YNL194C, SWT21, MRPL19, YNL179C, MRPL22, PSD1, FMP41, NAM9, YNL134C, TOM22, CPT1, MRP35, TOM70, DMA2, LEU4, SAL1, SWS2, MSK1,
TOM7, SUN4, AQR1, MTQ1, POR1, COX5A, YNL046W, IDH1, NCE103, YNL034W, YNL033W, YNL028W, SAM50, EFM6, YNL019C, YNL018C, PUB1, MRP7, CIT1, ATO2, NRM1, PHO91, YNR014W, TIM23, ATP23,
MRPL50, BUD17, MRPS12, RSM19, MRX15, COQ2, YNR042W, BIO5, BIO4, PUL3, MAN2, YNR077C, YOL150C, PEX11, RIB4, YOL134C, MDH2, SMF1, SHR5, NDJ1, ITR2, COQ3, PHM7, ATP19, THP1,
SDH5, MET22, ARG1, DDR2, MSE1, GAS5, IFM1, TOS7, HTZ1, HSP10, BUB3, CIN5, VHS3, SLD7, YOR062C, CYT1, OST3, ECM3, KTR1, RGS2, CAT5, EFT1, IDH2, SFL1, LSC1,
MRPL23, ISN1, PET123, PNS1, YRR1, HEM15, TUF1, LIP5, GEP3, MGM1, ISU2, SRL1, YOR248W, TUM1, NAT5, YOR268C, HEM4, RDL2, MPD1, RAX1, NOP58, KRE5, YOR338W, YOR343C, PUT4,
MNE1, MSC6, PIP2, ALD4, GDH1, YOR379C, PAU21, ERR2, FEX2, SAM3, SAM4, ATP15, DIP5, FUM1, YAH1, ATG41, HSP82, FAS2, MMT2, GRE1, FLC1, CBP3, PGC1, POS5, RTC6,
PPQ1, CUP9, MRPL40, COX10, YPL162C, PEP4, PPT2, GIP3, ISU1, ODC1, COX11, MRP51, CAR1, MSD1, FMP30, MGR2, MSY1, EEB1, SSU1, GLR1, ATP4, UBP16, GRX5, PDR12, CAM1,
ISM1, PMA2, SUV3, SKS1, RMI1, IRC15, MRPS16, CHL1, NCR1, PDH1, YPR002C-A, AIM45, MRX21, ATP20, EAF3, APL4, GLN1, MSF1, UBA3, TKL1, MDM36, ASR1, MRPL51, ALE2, YPR123C,
ANT1, TOM5, MEP3, NCE102, MAY24, TPO3, TDA6, GPH1, MRP2, CSA1, DPM1, QCR2, AQY1, OPT2, YPR195C, Q0010, Q0017, OLI1, Q0142, Q0143, Q0182, BDH1, GEM1, BOL1, PTA1,
ERV46, CYC3, PMT2, CCR4, DEP1, SSA1, YAL004W, PAU7, YAT1, YAR062W, PHO11, YBL109W, YBL100C, ATP1, MAP2, MRP21, YBL083C, YBL081W, PET112, AST1, SEF1, CMC2, IAI11, PIN4, COR1,
ECM13, MRPL16, PET9, YBL029C-A, YBL029W, ACH1, FMT1, SCT1, LDB7, PDR3, HTB2, COQ1, DSF2, POA1, SCO2, RPL4A, YBR032W, SCO1, ATP3, TCM62, RFS1, YRO2, TIP1, BAP2, ALG14,
PFF1, ECM33, UBC4, TEC1, MIS1, PRY1, ARG2, YJL068C, MPM1, MRPL8, COA3, LAS21, TDH1, IRC8, AIM22, MHP1, ECM19, YEL076C-A

Microarray analysis - WT vs TF Deletion (indirect evidence; Khakhina 2015, PMID 25724885). Strain MRY290. Condition: Cells were grown in YPD medium (1% yeast extract, 2% peptone, 2% glucose). Genes positively regulated (1027):
YBR090C, RXT2, IML3, PTC4, YBR134W, MAK5, YSW1, TBS1, SPP381, RPB5, NPL4, RPS6B, YPC1, YBR190W, COS111, SDS24, YBR224W, DAD3, YBR242W, GPX2, ISW1, ENP1, SPO23, SRB6, YBR259W,
YPT10, YBR284W, APM3, PCA1, YCL065W, MRC1, PEX34, KAR4, SPB1, SPS22, POF1, FUS1, HBN1, DFP3, RBP95, PET18, HTL1, HSP30, RRP43, TAF2, THR4, TVS1, RAD18, AHC2, ABP1,
FIG2, KIN82, CDC39, YDL241W, GYP7, SHS1, DTD1, TRM8, ARF1, RPL35A, RBS1, RPL41A, GID12, UGX2, SFA1, ENT1, STE7, RPC53, NOP14, RPL35B, RDI1, RPL41B, CDC53, PCL2, CDC48,
YDL124W, UBP1, EXP1, CYK3, IWR1, GET3, RPN6, NUR1, RPL31A, BRE1, BDF2, PEX19, SYO1, RPS29B, MBP1, PBP4, DBP10, RPN4, RPT2, PTC1, MCD1, NHP10, SNQ2, KCS1, FAL1,
RPS11A, CPP3, KRS1, NRG1, HEM13, RPC11, VMS1, CDC34, IPT1, SNF11, RAD55, SHU2, VPS41, RRP8, AFR1, SSS1, RRP1, BMH2, YDR109C, FOB1, ALT2, APC4, YDR131C, RUB1, SWI5,
EKI1, SAC3, ACL4, NBP2, CWC15, SEC1, CDC37, HSP42, ARG82, UBC1, PLP1, SND1, RVB1, REF2, RKM2, UPC2, SPR28, ADK1, IVY1, BUD26, MET32, CHL4, YAP6, HEL2, CCC2,
RRP45, NSE3, HDA2, SUR2, BFR2, PRO1, HNT2, HIM1, UTP4, UBX5, SWR1, MSN5, HXT3, GGA1, TFC6, ESC2, SEM1, ESF1, YPR1, XRS2, DXO1, CTS2, SDH6, SAC7, IAT4,
HPT1, YDR401W, TRS120, RRP17, RAD30, DYN2, RPN9, YDR433W, PPM1, PPZ2, LRS4, ADA2, RPS18A, TSA2, TLG1, SDC1, PUF6, RPL37B, EMI1, SPS1, FDC1, NPR2, SDD1, MAK10, VMA8,
FRD1, CYC7, YEL023C, UBC8, GIM4, NOP16, SEC3, PRE1, FAA2, CHZ1, ERG28, ACA1, TPA1, RPS24A, AIM9, UTP7, YER097W, UBC6, RPS8B, SWI4, LSM4, RPL23B, YER119C-A, YCK3, NSA2,
LCP5, SAK1, COM2, RPS26B, PMD1, YER134C, YER137C, MAG1, PEA2, COG3, CCA1, RAD3, YER187W, YFL040W, STE2, EPL1, BUD27, DEG1, LOC1, YPI1, RPN11, SAD1, UBP6, YFR012W-A, MET10,
RSC8, OSW7, PRE4, YPS5, YGL258W-A, RTG2, ANK1, KAP114, MIG2, KEX1, RPS26A, STR3, GTS1, ATG1, BUD13, ROK1, HUR1, YRB30, ARI1, NUT1, PCL10, PRP43, CDC20, CUE3, MLC1,
LSG1, TOS8, SPC105, LIF1, MAD1, KXD1, AFT1, RAD6, PRM8, TYW3, TIF4632, RPT6, RIM8, DST1, YGL039W, PNC1, VIR1, ALK1, PDR1, SCL1, PMC1, ERG26, CUL3, STF2, UGA1,
VMA7, RPS25A, YGR035C, ACB1, BUD9, RME1, TFC4, UFD1, SCM4, GCD2, NNF2, VAS1, GTF1, NOP7, CLB6, NUP57, YGR122W, YGR126W, UTP8, SYF2, PRE9, LSB1, YGR137W, YGR139W, BTN2,
ENP2, RSR1, CYS4, RTS3, TIF4631, TRS65, PSD2, ERG1, RNR4, BUB1, FYV8, MVB12, RTA1, RPS0A, HSV2, SPG1, MPC3, SDA1, PUP2, RAD2, YTA7, EFG1, TAF1, RTT102, YOR1,
IMA1, ARN2, DFP4, ARN1, VMR1, SBP1, GUT1, ECM29, SPO11, ETP1, STE20, TCD1, GPA1, RPL27A, MYO1, RPN1, YHI9, SLT2, NEL1, VMA10, NCP1, CUP1-1, CUP1-2, SSZ1, SSF1,
NOP10, PPE1, STE12, RTC3, PAL2, CDC12, LSM12, YHR131C, YHR138C, YHR140W, RPL42B, RPC10, SPO12, LAM1, LIN1, KEL1, DNA2, CDC23, NMD3, IKI1, CTF8, UTP9, RIX1, SET5, CRG1,
YHR212C, YHR214W, YHR214W-A, YHR219W, BNR1, AIM20, NDC80, ASG1, RRT14, PRM5, HIS5, NUP159, POR2, SDP1, PFK26, XBP1, BMT5, PRK1, LYS12, KTR7, CAB2, AIR1, THS1, RPN2, RPS24B,
ARC15, VHR1, RPL34B, PIG2, CST6, EMA17, ATG45, VID28, MNT3, MPH1, IST3, RPR2, MET28, YAP5, MND2, DCG1, YIR042C, IMA4, YJL213W, ECM25, CDC6, RPL39, ERG20, HAL5, TPK1,
YJL163C, JJJ2, FMP33, CIS3, VPS35, INO1, RPA34, ROQ1, RPB4, GCD14, CCT7, GZF3, UTP10, SAP185, BCK1, NOP9, CCT8, MPP10, APL1, MET3, PEX39, RAD26, POL32, ANB1, MNN14,
CCT5, ARP3, NPA3, EAF6, BIR1, YUH1, YMR1, VPS70, NMD5, SGM1, MET5, YJR142W, YJR149W, YRA2, DOA1, UBA1, MNN4, EBP2, TPK3, PIR3, KDX1, RCN1, RPS27A, RPC25, MRP8,
RRN3, VPH2, PRR1, KTI12, HSL1, UTP11, YJU2, YKL091C, TEF4, DHR2, YKL076C, OSI1, YET1, BLI1, DEF1, SFK1, CSE4, ANR2, IXR1, TFA1, TCD2, MAK11, URB1, ARC19, PRP40,
CCE1, LAC1, CAP1, DID4, MET14, PAP1, OSH6, ECM9, FPT1, VPS51, NTR2, DBP7, RPC37, SET3, DID2, TRM2, RPS21A, UTP30, MET1, ECM4, VPS501, RPF2, SRL3, ESL2, UBP11,
GRC3, RIX7, YLL032C, TPO1, YEH1, SOF1, DRS1, LMO1, SSK1, RLP24, TEN1, LOT6, BRE2, YLR030W, YLR031W, RSC58, RIC1, AFB1, TRX1, RPS0B, FCF2, OSW2, ERG3, MNL2, RPL22A,
RGR1, NYV1, KIN2, ICT1, MIM2, ERG27, YPS1, YPS3, YLR126C, TIS11, NHA1, PUT1, STM1, RNH203, RPS31, CBF5, TOS4, NCW2, PWP1, NOP56, YKE2, HMX1, TUB4, RSA3, UTP13,
FAR10, CSC1, IRC20, SSP120, VPS63, RED1, NEJ1, SMD2, DBP9, MET17, EST2, RPL38, RPS25B, VRP1, GAS2, RPL26A, CIS1, SSQ1, ARC18, RPS29A, STE23, ART10, BDF1, SFP1, RPL31B,
UTP21, BER1, INA1, RPN13, SPP382, CNA1, TSR2, ECM30, VMA6, RIF2, YML131W, PGA3, YML119W, NGL3, ZDS2, YML108W, PML39, URA5, TSL1, VPS9, YML096W, UTP14, PRE8, HUG1, IMD4,
SPC2, YML053C, RSE1, PRM6, RRN11, RPS18B, RPS17A, CVM2, PPZ1, YAP1, CDC5, MVP1, PLB2, BUD22, SOK2, TAP42, ERB1, FAR3, RNA14, UBX4, MOT3, ABF2, SDD2, RCO1, YMR085W,
LAF1, YPK2, ASI1, EPO1, DPI35, RRB1, JLP2, ERG29, PSO2, SIP5, FDO1, TIF34, HOT1, MMT1, CTL1, SGS1, GYL1, VTI1, CIK1, RAD14, HFA1, ERG12, RRP5, RPS10B, FUS2,
RNA1, TAF9, DFG5, SAP30, GPI12, HAS1, TDA1, GSR1, TGL3, DIA1, YMR317W, YPT11, MSB3, PRM1, MET2, SEC2, ATX1, CRS1, SUI1, SLA2, ZWF1, YTP1, SIN4, PDR16, URE2,
CNM67, SQS1, PPN2, IES2, PEX17, RIO2, RTT106, GCR2, KAR1, BNI5, RIA1, RPL42A, YGP1, IGO1, CUZ1, YCK2, RPC31, PGA2, AAH1, SRV2, KRE33, NRK1, TEP1, NMA111, DCP2,
YNL115C, RPC19, NOP15, YAF9, RPS7B, APP1, YPT53, TOP2, END3, BDP1, BCL1, SIW14, CRZ1, PBI2, PRP2, ARE2, SNF12, SOL1, EGO4, ARC35, LYS9, BRE5, FRE4, YNR064C, DSE4,
ZPS1, GRE2, CTR9, NOP8, RRP40, YOL131W, RPL25, RPS19A, PAP2, PTH4, WSC3, IZH4, RFC4, DUF1, REX4, AVO1, BRX1, MDM20, NBA1, NOP12, PRE6, YOL036W, OPI10, CMK2, IRC10,
YOL014W, HRD1, PLB3, TOP1, PHO80, DNL4, YOR008C-A, AUS1, RTS1, YOR015W, ROD1, YOR019W, HST3, CRS5, PEP12, CUE5, RSB1, ETT1, TMC1, NOB1, SGT1, ASE1, LPL1, MSA1, VPS5,
SGO1, UFE1, BUD21, VPS21, TMA46, YOR105W, TFC7, RPT5, UBP2, BAG7, ATG40, SLP1, PUP1, SYC1, RPS30B, NOC2, RPB10, RCN2, RPB8, RPL33B, YOR238W, TMA16, CDC31, GCD1, RPN8,
DSE3, RBL2, TPO4, MOD5, CAF20, RFM1, PLP2, HUA2, RRP36, YOR302W, CPA1, ISW2, BIL1, MCH5, SPS4, SFG1, SNC2, PDR10, SCD5, RPA43, SOG2, PRT1, RAD17, MRS6, FRE3,
FIT2, FIT3, FRE5, YOR385W, PHR1, YOR389W, YPL278C, YPL277C, MDL2, ACM1, DIM1, VIK1, GAL4, RBD2, YAR1, RVB2, BMS1, HRR25, RSA1, PRM3, GUP2, MF(ALPHA)1, ATG29, AIM44, TGS1,
PRM4, RPL33A, FRK1, HOS3, ATG21, RPS6A, RLM1, YPL088W, YPL071C, MUK1, BTS1, YPL068C, RGL1, CWC27, YPL062W, ALD6, LEE1, OAZ1, ARL3, NOP4, YFS1, SRL4, SVL3, CIP1, RRP12,
RQC2, TFC8, YPR003C, HAL1, RPA135, CMR3, RPL43A, THP3, MAK3, SEC8, BRR1, FCY1, ROX1, HOS1, YPR078C, MRL1, YPR090W, SYT1, YPR096C, LEC1, SNT309, RPL11A, RPN7, RPC40, THI22,
NAT3, RPS23B, RRP15, YPR172W, DPB2, PZF1, RPO26, ARR2, BDH2, MTW1, MYO4, FRT2, MAK16, LTE1, EFB1, SWD1, RFA1, KIN3, UIP3, KTD1, DFP2, PRM9, MST28, YAR060C, YAR066W,
YAR068W, MIX23, ECM21, BRN1, RPL32, HOI1, ATG8, UBP13, KIP1, SKT5, SHP1, TOD6, SAS3, MOH1, URA7, APL3, POL12, HEK2, YBL028C, LSM2, UTP20, FUR4, OLA1, FIG1, GIP1,
RPS11B, YBR053C, MRX18, AKL1, ORC2, YBR062C, AAC3, IST2, TOK1, DPB11, SIP4, IML2, YJL070C, PEP8, MTR4, GYP6, NSP1, SNX4, HCA4, YGR109W-B, YGR109W-A, YIL171W, YIL080W, YIL082W-A, GIP2,
MIP6, YIL082W
